Pathway figure: Positive effects of SHP2 in growth factor receptor tyrosine kinase signaling
Paper: SHP2: A Redox-Sensitive Regulator Linking Immune Checkpoint Inhibitor Therapy to Cancer Treatment and Vascular Risk. Silvia Fernanda López Moreno, et al. Antioxidants (Basel). 2025 Dec;14(12). PMC12729712, F3
Text mining of the figure suggests these Homo sapiens genes: SRC, GAB1, GRB2, SOS1

Caption: Positive effects of SHP2 in growth factor receptor tyrosine kinase signaling. The activation of growth factor receptor tyrosine kinases (RTKs) leads to the phosphorylation of intracellular components of the receptor, which in turn recruits SHP2 through its SH2 domain. The binding of SHP2 to RTKs facilitates the formation of complexes, such as GAB1/GRB2 and GAB1/p85/PI3-K, which subsequently activate downstream signaling pathways, including RAS/RAF/MAPK and AKT signaling. These pathways regulate critical cellular processes, including cell growth, survival, and angiogenesis. Additionally, the oncogene V-Src phosphorylates GAB1 and recruits SHP2, further promoting the GAB1/GRB2 signaling axis. This enhances MAPK signaling, leading to increased cell proliferation. SHP2 also upregulates AMP-activated protein kinase (AMPK), which plays a key role in regulating cellular metabolism. By activating AMPK, SHP2 promotes autophagy and mitophagy through the inhibition of mTORC1 signaling, contributing to cellular homeostasis and adaptation to stress. These findings highlight SHP2’s critical role in enhancing growth factor signaling and its impact on various cellular processes essential for tumorigenesis and tissue regeneration. Created in BioRender. Paniagua Bojorges, A. (2026) https://BioRender.com/u9fqpst
